Reaction: 1,3-Propanediol + N,N-Dimethyl-4-nitrosoaniline <-> 3-Hydroxypropanal + 4-(Hydroxylamino)-N,N-dimethylaniline (SABIO-RK)

Rhodococcus erythropolis: NDMA-dependent alcohol dehydrogenase (EC 1.1.99.36), P81747. Source: Nicotinoprotein (NADH-containing) alcohol dehydrogenase from Rhodococcus erythropolis DSM 1069: an efficient catalyst for coenzyme-independent oxidation of a broad spectrum of alcohols and the interconversion of alcohols and aldehydes (PMID 10784035).
  1,3-Propanediol + N,N-Dimethyl-4-nitrosoaniline => 3-Hydroxypropanal + 4-(Hydroxylamino)-N,N-dimethylaniline; rate law Allosteric feedback inhibition; pH 7, 20 °C; Vmax 5e-05 mol s^-1 g^-1, concentration(1,3-Propanediol) 1e-06 to 0.2 M, Km(1,3-Propanediol) 0.0041 M, concentration(N,N-Dimethyl-4-nitrosoaniline) 2.8e-05 M, Vmax/Km(1,3-Propanediol) 12 s^-1 g^-1, Ki(1,3-Propanediol) 0.194 M